MYRFL (Homo sapiens): relations recorded in Comparative Toxicogenomics Database
Pathway Commons computed the links between genes from records about chemicals. Many just mean that two genes share a chemical or a treatment in the cited papers.

MYRFL has its expression controlled by NOG [PMID 27188386].
MYRFL is affected by 5-aza-2'-deoxycytidine [PMID 23300844]; S-(1,2-dichlorovinyl)-L-cysteine [PMID 35811015]; aristolochic acid A [PMID 33212167]; benzo[a]pyrene [PMID 30157460]; benzo[e]pyrene [PMID 30157460]; butanal [PMID 26079696]; cadmium atom [PMID 24376830]; cisplatin [PMID 23300844]; dorsomorphin [PMID 27188386]; ethylparaben [PMID 37690743]; formaldehyde [PMID 27664576]; lipopolysaccharide [PMID 35811015]; methapyrilene [PMID 30157460]; pentanal [PMID 26079696]; perfluorooctane-1-sulfonic acid [PMID 25812627]; perfluorooctanoic acid [PMID 25812627]; phenylmercury acetate [PMID 26272509, 27188386]; propanal [PMID 26079696]; tebuconazole [PMID 30458266]; triclosan [PMID 30510588]; valproic acid [PMID 29154799].